MNXR138707: Phospholipase A2

Reaction: Lysophosphatidylcholine (homo sapiens) (MNXM1108001) + R total 2 position (MNXM739609) = phosphatidylcholine(1+) (MNXM726687) + H2O (WATER)
Not balanced or not checked.
Compounds:
- Lysophosphatidylcholine (homo sapiens) (MNXM1108001; biggM:lpchol_hs), C9H20NO7P*, charge 1, SMILES [*]C(=O)OC[C@@H](O)COP(=O)(O)OCC[N+](C)(C)C
- R total 2 position (MNXM739609; biggM:Rtotal2), CO2*, charge -1, SMILES [*]C(=O)[O-]
- phosphatidylcholine(1+) (MNXM726687; chebi:49183), C10H19NO8P*2, charge 1, SMILES [*]C(=O)OCC(COP(=O)(O)OCC[N+](C)(C)C)OC([*])=O
- H2O (WATER; mnx:WATER), H2O, charge 0, SMILES [H]O[H]

The same reaction in each source database:
- BiGG PLA2_2 (Phospholipase A2): H+ + R total 2 position + Lysophosphatidylcholine (homo sapiens) = H2O H2O + Phosphatidylcholine (homo sapiens)
- BiGG PLA2_2e (Phospholipase A2): H+ + R total 2 position + Lysophosphatidylcholine (homo sapiens) = H2O H2O + Phosphatidylcholine (homo sapiens)
